Pathway figure: miRNA biogenesis pathways and regulatory networks
Paper: MicroRNAs and their roles in mammalian stem cells. Rui Yi, et al. J Cell Sci. 2011 Jun 1;124(11):1775-1783. PMC3096054, F1
Automatic matches of the figure's words to Homo sapiens gene names (unchecked): HNRNPA1, AGO4, AGO1, AGO2, AGO3

Caption: miRNA biogenesis pathways and regulatory networks. miRNAs begin their journey as long, primary transcripts (pri-miRNAs) produced by either RNA polymerase II or III (RNA pol II or RNA pol III) in the nucleus. Many highly expressed miRNAs are transcribed by RNA pol II and, as a result, are under diverse transcriptional regulation and often have cell-specific expression patterns within a lineage. For most mammalian miRNAs, the pri-miRNA folds into a hairpin structure characteristic of miRNA genes. The hairpin is recognized and, subsequently, cleaved by an RNase III processing complex formed by Drosha (an RNase III enzyme) and Dgcr8 (a crucial cofactor of Drosha) to give rise to the pre-miRNA hairpin in the nucleus. This molecular event can be regulated by several proteins, for example, hnRNPA1, p53 and SMAD as well as Lin28, in an miRNA-specific manner. Alternative pathways, for example, direct transcription of hairpin RNAs and a splicing-mediated hairpin production mechanism, called the mirtron pathway, also exist. These miRNAs are generally expressed at a very low level and their biological significance is currently not clear. Regardless of its origin, the pre-miRNA is recognized and exported to the cytoplasm by a nuclear RNA-export factor, Xpo5. In the cytoplasm, the pre-miRNA hairpin is cleaved by a second RNase III enzyme, Dicer, to produce a short double-stranded RNA duplex. In mammals, all but one miRNA (miR-451) is processed by Dicer. One strand of the duplex is embedded with one of four Argonaute proteins (Ago1–4) to form the RISC. When the RISC is charged with a specific miRNA, it is guided to mRNA targets harboring miRNA-recognition sequences and, in most cases, it inhibits translation by deadenylation and direct translational inhibition. However, in several rare cases, when the miRNA is perfectly matched to the target mRNA sequences, it leads to the cleavage of the mRNA transcripts by the unique ‘slicer’ activity of Ago2.
